incomplete anencephaly, hemicrania
Organism: Homo sapiens
Source: DisGeNet, disease

Members (3):
MTHFR, TRIM36, VANGL2